Pathway: N(7)-methylguanine-tRNA biosynthesis
Organism: Mesomycoplasma hyopneumoniae (strain J / ATCC 25934 / NCTC 10110) (Mycoplasma hyopneumoniae)

Class: tRNA modification

Member: tRNA (guanine-N(7)-)-methyltransferase, gene trmB (MHJ_0462), UniProt Q4A9M3, EC 2.1.1.33
  guanosine(46) in tRNA + S-adenosyl-L-methionine = N(7)-methylguanosine(46) in tRNA + S-adenosyl-L-homocysteine [RHEA:42708]
  Function: Catalyzes the formation of N(7)-methylguanine at position 46 (m7G46) in tRNA.
  Evidence for the pathway: by sequence model
